Curated chemical-gene interactions, Comparative Toxicogenomics Database
Organism: Xenopus laevis

Interactions in context:
- the compound inhibits the reaction [[6-fluorotestosterone co-treated with Norgestrel] binds to and results in increased activity of AR.L protein] (PMID 33049310)
- the compound binds to and results in increased activity of ESR1.L protein (PMID 33049310)
- the compound binds to and results in increased activity of ESR2.L protein (PMID 33049310)

Compound: 4-tert-octylphenol (MeSH C105260)
